SynGO synapse annotation of Septin5
Organism: Mus musculus
Type: Gene Ontology causal activity model
Rationale: CDCrel-1 (SEPT5) in axon terminals in thalamus (Fig4C) and globus pallidus (Fig4D). They claim in Fig4D that it are mainly GABA terminals, identified by the DAB stain with SEPT5 in gold label, but the DAB stain is not that clear. No quantification of the immuno-EM labeling is offered.. Experimental description: M&M "We used preembedding immunoperoxidase and immunogold labeling methods. Mouse brains were fixed with PB"

Annotated activities:
1. activity of Septin5 [PMID 11064363]
   occurs in: presynapse (part of globus pallidus) [PMID 11064363]

2. activity of Septin5 [PMID 11064363]
   occurs in: presynapse (part of dorsal plus ventral thalamus) [PMID 11064363]

Gene products: Septin5